A schematic diagram depicting the involvement of phytochromes in different stages of photomorphogenesis
Regulation of Photomorphogenic Development by Plant Phytochromes. Sharanya Tripathi, et al. Int J Mol Sci. 2019 Dec;20(24):6165. PMC6941077, F1

A schematic diagram depicting the involvement of phytochromes in different stages of photomorphogenesis. The red dots represent phytochromes that are present ubiquitously in plants. Inactive phytochrome (red light-absorbing Pr form) can be converted to active phytochrome (far-red light-absorbing Pfr form) by absorbing red light. The Pfr form can be converted back to the Pr form upon absorbing far-red light or in the dark (known as dark reversion, or more recently, thermal reversion). The active Pfr form regulates various photomorphogenic development through other downstream components of the phytochrome- mediated light signaling pathway.
